4-ethyl-5-methyl-5,6-dihydro(1,3)dioxolo(4,5-j)phenanthridine
Mus musculus, Comparative Toxicogenomics Database, MeSH C584141

Effects on cell and tissue processes:
- 4-ethyl-5-methyl-5,6-dihydro(1,3)dioxolo(4,5-j)phenanthridine inhibits the reaction [oxybenzone results in decreased blood vessel endothelial cell proliferation involved in sprouting angiogenesis], in Aorta (PMID 39343157)
